Six2: innate immunity interactions
Curated in InnateDB. Organism: Mus musculus.

- Tal1 interacts with Six2 (physical association; Six2 dna). chromatin immunoprecipitation assay, hematopoietic progenitor cell, hematopoietic cell line, PMID 19346495